Caption: Schematic model of gene regulation by auxin, CK, ABA, and sucrose during bulbil growth. The localized auxin in the bulbil is transiently produced by stimulation of auxin synthesis (TAR3 and YUCCA1), and activates bulbil initiation. Further, the excess auxin is depleted and transported to maintain bulbil outgrowth by up-regulation of auxin-conjugated genes (GH3.5 and GH3.6) and auxin efflux proteins (PIN1B, LAX2, and the ABC transporter B family). CKs promote its growth through rapid activation of the CK transporter (ENT3) gene, together with suppression of CK degradative genes (CKX1/3/9/11). ABA contributes to bulbil growth through repression of ABA synthesis genes (NECDs and ZEPs) at the early stage of bulbil formation. Sucrose probably acts as a signal, and promotes bulbil growth through up-regulation of genes involved in the T6P pathway (TPS1 and TPS5). The integration of these hormones and sucrose provides a forward signaling to activate genes associated with cell division, proliferation, and expansion, which contributes key roles in maintaining cell enlargement during bulbil growth.
Paper: Morphological and stage-specific transcriptome analyses reveal distinct regulatory programs underlying yam (Dioscorea alata L.) bulbil growth. Zhi-Gang Wu, et al. J Exp Bot. 2020 Mar 25;71(6):1899-1914. PMC7242083, F8
Pathway figure: Gene regulation by auxin, CK, ABA, and sucrose during bulbil growth
